CAT: innate immunity interactions
Curated in InnateDB. Organism: Homo sapiens.

- APP physically associates with CAT (physical association). protein array, PMID 21832049